AhR-related signaling molecules are enriched within the AML Signalisome
The Aryl Hydrocarbon Receptor Pathway: A Key Component of the microRNA-Mediated AML Signalisome. Julia E. Rager, et al. Int J Environ Res Public Health. 2012 May;9(5):1939-1953. PMC3386597, F4

Candidate Homo sapiens genes, from OCR of the figure and alias matching: AHR, ADAM19, MAF, KAT2B, ETS1, MMP2, CBX2, ENTPD1, PLK2, DNMT3B, PHC2, RORA, HOXB3, ATP1B1, BCL11B, CDK6
